Enzyme: flavanone 2-hydroxylase
EC 1.14.14.162
Class: Oxidoreductases > Acting on paired donors, with incorporation or reduction of molecular oxygen > With reduced flavin or flavoprotein as one donor, and incorporation of one atom of oxygen into the other donor
Systematic name: flavanone,[reduced NADPH---hemoprotein reductase]:oxygen oxidoreductase (2-hydroxylating)
Also called: CYP93G2 (gene name); CYP93B1 (gene name); (2S)-flavanone 2-hydroxylase; licodione synthase

[Reaction]
* a flavanone + [reduced NADPH---hemoprotein reductase] + O2 = a 2-hydroxyflavanone + [oxidized NADPH---hemoprotein reductase] + H2O

[Reactions in KEGG]
* Liquiritigenin + [Reduced NADPH---hemoprotein reductase] + Oxygen <=> Licodione + [Oxidized NADPH---hemoprotein reductase] + H2O (R07198)
* Flavanone + [Reduced NADPH---hemoprotein reductase] + Oxygen <=> 2-Hydroxyflavanone + [Oxidized NADPH---hemoprotein reductase] + H2O (R12218)

[Substrates]
* flavanone; [reduced NADPH---hemoprotein reductase]; O2

[Products]
* 2-hydroxyflavanone; [oxidized NADPH---hemoprotein reductase]; H2O

[Comment]
* A cytochrome P-450 (heme thiolate) plant enzyme that catalyses the 2-hydroxylation of multiple flavanones such as (2S)-naringenin, (2S)-eriodictyol, (2S)-pinocembrin, and (2S)-liquiritigenin. The products are meta-stable and exist in an equilibrium with open forms such as 1-(4-hydroxyphenyl)-3-(2,4,6-trihydroxyphenyl)propane-1,3-dione.

[Orthologs]
* flavanone 2-hydroxylase (CYP93B1, K13406)
* flavanone 2-hydroxylase (CYP93G2, K23135)

[History]
* EC 1.14.14.162 created 2018. EC 1.14.14.140 created 2004 as EC 1.14.13.87, transferred 2018 to EC 1.14.14.140, transferred 2018 to EC 1.14.14.162

[References]
* Otani K et al. Licodione Synthase, a Cytochrome P450 Monooxygenase Catalyzing 2-Hydroxylation of 5-Deoxyflavanone, in Cultured Glycyrrhiza echinata L. Cells. Plant Physiol 105:1427-1432 (1994) PMID:12232298
* Akashi T et al. Identification of a cytochrome P450 cDNA encoding (2S)-flavanone 2-hydroxylase of licorice (Glycyrrhiza echinata L.; Fabaceae) which represents licodione synthase and flavone synthase II. FEBS Lett 431:287-90 (1998) PMID:9708921
* Du Y et al. CYP93G2 is a flavanone 2-hydroxylase required for C-glycosylflavone biosynthesis in rice. Plant Physiol 154:324-33 (2010) PMID:20647377
